Mir669a-5 (MGI:MGI:4834282)
GO-CAM causal activity model. Organism: Mus musculus.

Annotated activities:
- Mir669a-5 acts causally upstream of or within regulation of gene expression [PMID 20708584]
- Mir669a-5 acts causally upstream of or within negative regulation of skeletal muscle cell differentiation [PMID 21708977]